Organism: Saccharomyces cerevisiae S288C
Source: YHTP2008, clusters from affinity purification and mass spectrometry

Subunits:
1. TKL1
2. TKL2

Complex: High-throughput cluster 351